Category: Aplastic Anemia
Organism: Homo sapiens
Source: DisGeNet, disease

Members (7):
1. CSF2, CSF3, IFNG, NBN, PRF1, SBDS, TERT